Class: enzyme

Ligands:
- BMS-963272 (inhibitor, inhibition; pIC50 7.7; mouse; PMID 34613725)
- BMS-963272 (inhibitor, inhibition; pIC50 8.1; human; PMID 34613725)
- BMS-986172 (inhibitor, inhibition; pIC50 7.7; mouse; PMID 37724542)
- BMS-986172 (inhibitor, inhibition; pIC50 8.3; human; PMID 37724542)
- S-309309 (inhibitor, inhibition; pIC50 8.5; human)

Target: monoacylglycerol O-acyltransferase 2
Family: Acyltransferases
Genes: human MOGAT2; mouse Mogat2; rat Mogat2